Candidate Homo sapiens genes, from OCR of the figure and alias matching: ACSL4, LPCAT3, ADA, GPX4, SLC7A11, SLC3A2, STEAP3, TF
Candidate Mus musculus genes, from OCR of the figure and alias matching: Acsl4, Lpcat3, Ada, Gpx4, Slc7a11, Slc3a2, Steap3

Caption: The regulatory pathways of ferroptosis. The figure shows the regulatory pathways of ferroptosis, which can be roughly divided into three categories. The first is regulated by the GSH/GPX4 pathway, such as the cystine/glutamate anti-transporter SystemXC−, the sulfur transport pathway, and arachidonic acid and other related pathways. The second is the regulatory mechanisms of iron metabolism, such as the regulation of NCOA4 and IREB2 related to ferritin metabolism, and the regulatory pathway of ferroportin-related STEAP3, all have an effect on free iron content, ultimately causing the Fenton reaction. The third category is related pathways of lipid metabolism, such as ACSL4, LPCAT3, ALOXs, etc., which have the role of lipid regulation and ferroptosis.
Paper: The Relationship Between Ferroptosis and Diseases. Jinchang Lv, et al. J Multidiscip Healthc. 2022;15:2261-2275. PMC9549801, F1
Pathway figure: Relationship Between Ferroptosis and Diseases
